A compound

Properties
Formula: C19H24O3
Exact mass: 300.1725
Mol weight: 300.39

Name of this compound: Biondinin D
KEGG compound C17851

Comment
Relative configuration

Cross-references
PubChem: 163311853
